ccpA1 regulon
Corynebacterium glutamicum ATCC 13032, CoryneRegNet 7

Regulator gene: cg1547

Repressed targets (10):
Operon starting at cg1410
  - cg1410: site tgcaatcgattgca, experimental, PMID 19118356
  - cg1413: experimental, PMID 19118356
  - cg1411: experimental, PMID 19118356
  - cg1412: experimental, PMID 19118356
  - cg1414: experimental, PMID 19118356
Operon starting at cg1547
  - iunH3 (cg1543): experimental, PMID 18375800
  - ccpA1 (cg1547): site tgtaatcgtttgca and agcaatcgattaca, experimental, PMID 18375800
  - cg1545: experimental, PMID 18375800
  - rbsK1 (cg1546): experimental, PMID 18375800
- rbsK2 (cg2554): site tgaaaacgtttgca, experimental + predicted, PMID 18375800
